Possible Homo sapiens genes, matched automatically to the figure's text: EGFR, RET, MTOR, C2

Caption: Metabolic impact of tyrosine kinase inhibitor (TKI) administration. The inhibition of different receptor tyrosine kinase (RTK) alters all cancer hallmarks. Dovitinib, Imatinib, Gefitinib, Erlotinib and Capmatinib reduce glycolytic pathway, while Sorafenib promoted mitochondrial dysfunction. Lipid synthesis and protein synthesis were profoundly altered by TKIs. ETC; Electron transport chain.
Paper: Integrated molecular signaling involving mitochondrial dysfunction and alteration of cell metabolism induced by tyrosine kinase inhibitors in cancer. María A. Rodríguez-Hernández, et al. Redox Biol. 2020 Sep;36:101510. PMC7322178, F5
Pathway figure: Metabolic impact of tyrosine kinase inhibitor (TKI) administration
